Organism: Baumannia cicadellinicola subsp. Homalodisca coagulata

Sub-pathway: acetyl-CoA from acetate
Step 1 of 2: Acetate kinase, gene ackA (BCI_0382), UniProt Q1LT88, EC 2.7.2.1
  acetate + ATP = acetyl phosphate + ADP [RHEA:11352]
  Cofactors: Mg(2+), Mn(2+)
  Location: Cytoplasm
  Function: Catalyzes the formation of acetyl phosphate from acetate and ATP. Can also catalyze the reverse reaction.
  Evidence for the pathway: by sequence model

Pathway: acetyl-CoA biosynthesis (metabolic intermediate biosynthesis) in Baumannia cicadellinicola subsp. Homalodisca coagulata.
